Relations of Homo sapiens ADAM23 in Comparative Toxicogenomics Database, through Pathway Commons
This database curates links between chemicals and genes. Its gene-to-gene pairs are inferred by rule, often only because both genes are linked to the same chemical, so the cited papers may not show a direct effect.

ADAM23 has its expression controlled by TGFB1 [PMID 30165855].
ADAM23 is affected by 17beta-estradiol [PMID 30165855]; N(alpha)-methyl-L-tryptophan [PMID 31054353]; aflatoxin B1 [PMID 27153756, 30157460]; aflatoxin M1 [PMID 30928695]; all-trans-retinoic acid [PMID 16604517, 21934132, 23724009]; atrazine [PMID 22378314, 25929836]; benzo[a]pyrene [PMID 22316170, 27901495]; benzo[e]pyrene [PMID 30157460]; bis(2-ethylhexyl) phthalate [PMID 31163220]; bisphenol A [PMID 31601247]; cinnamaldehyde [PMID 19524605]; cisplatin [PMID 27392435]; cobalt dichloride [PMID 19320972]; fonofos [PMID 22847954]; methapyrilene [PMID 30157460]; parathion [PMID 22847954]; sodium arsenite [PMID 34032870]; temozolomide [PMID 31758290]; terbufos [PMID 22847954]; triclosan [PMID 30510588]; troglitazone [PMID 25572481]; valproic acid [PMID 24383497].